EC 2.4.2.28, S-methyl-5'-thioadenosine phosphorylase (SABIO-RK enzyme)
Other names: S-methyl-5'-thioadenosine:phosphate S-methyl-5-thio-alpha-D-ribosyl-transferase; 5'-methylthioadenosine nucleosidase; 5'-deoxy-5'-methylthioadenosine phosphorylase; MTA phosphorylase; MeSAdo phosphorylase; MeSAdo/Ado phosphorylase; methylthioadenosine phosphorylase; methylthioadenosine nucleoside phosphorylase; 5'-methylthioadenosine:phosphate methylthio-D-ribosyl-transferase; S-methyl-5-thioadenosine phosphorylase; S-methyl-5-thioadenosine:phosphate S-methyl-5-thio-alpha-D-ribosyl-transferase
Class: Transferases > Glycosyltransferases > Pentosyltransferases

Reactions measured:
- Phosphate + Inosine <-> Hypoxanthine + alpha-D-Ribose 1-phosphate
- Phosphate + Adenosine <-> Adenine + alpha-D-Ribose 1-phosphate
- Phosphate + 5'-Deoxy-5'-(methylthio)adenosine <-> Adenine + 5-Methylthio-D-ribose 1-phosphate
- 5-Methylthio-D-ribose 1-phosphate + 2-Methyladenine <-> Phosphate + 5'-Deoxy-5'-(methylthio)-2-methyladenosine
- 5-Methylthio-D-ribose 1-phosphate + 2,6-Diaminopurine <-> Phosphate + 5'-Deoxy-5'-(methylthio)-2,6-diaminopurine-ribonucleoside
- 5-Methylthio-D-ribose 1-phosphate + 2-Hydroxyadenine <-> Phosphate + 5'-Deoxy-5'-(methylthio)-2-hydroxyadenosine
- 5-Methylthio-D-ribose 1-phosphate + 2-Fluoroadenine <-> Phosphate + 5'-Deoxy-5'-(methylthio)-2-fluoroadenosine
- 5-Methylthio-D-ribose 1-phosphate + 6-Methylaminopurine <-> Phosphate + 5'-Deoxy-5'-(methylthio)-6-methylaminopurine-ribonucleoside
- 5-Methylthio-D-ribose 1-phosphate + Purine <-> Phosphate + 5'-Deoxy-5'-(methylthio)-purine-ribonucleoside
- 5-Methylthio-D-ribose 1-phosphate + 6-Methylpurine <-> Phosphate + 5'-Deoxy-5'-(methylthio)-6-methylpurine-ribonucleoside
- 5-Methylthio-D-ribose 1-phosphate + 1-Deazaadenine <-> Phosphate + 5'-Deoxy-5'-(methylthio)-1-deazaadenosine
- 5-Methylthio-D-ribose 1-phosphate + 3-Deazaadenine <-> Phosphate + 5'-Deoxy-5'-(methylthio)-3-deazaadenosine
- 5-Methylthio-D-ribose 1-phosphate + 7-Deazaadenine <-> Phosphate + 5'-Deoxy-5'-(methylthio)-7-deazaadenosine
- 5-Methylthio-D-ribose 1-phosphate + 8-Azaadenine <-> Phosphate + 5'-Deoxy-5'-(methylthio)-8-azaadenosine
- Phosphate + 5'-O-Methyladenosine <-> Adenine + 5'-O-Methylribose 1-phosphate
- Phosphate + 5'-Chloro-5'-deoxyadenosine <-> Adenine + 5'-Chloro-5'-deoxyribose 1-phosphate
- Phosphate + Adenosine <-> Adenine + D-Ribose 1-phosphate
- Phosphate + 5'-Deoxyadenosine <-> Adenine + 5-Deoxy-D-ribose 1-phosphate
- Phosphate + 2',5'-Dideoxyadenosine <-> Adenine + 2,5-Dideoxy-D-ribose 1-phosphate
- Phosphate + 5'-Deoxy-5'-methylthio-3-deazaadenosine <-> 5-Methylthio-D-ribose 1-phosphate + 3-Deazaadenine
- Phosphate + 4-Aminopyrazolo[3,4-d]pyrimidine 5'-deoxyriboside <-> 5-Deoxy-D-ribose 1-phosphate + 4-Aminopyrazolo[3,4-d]pyrimidine